POLR2D: pathway-derived functional interactions
Reactome functional interaction network. Organism: Homo sapiens.

- POLR2D acts on [catalysis, same complex, shared input] ACIN1, AQR, BCAS2, BUD13, BUD31, C9ORF78, CACTIN, CASC3, CCAR1, CCDC12, CDC40, CDC5L, CHERP, CRNKL1, CTNNBL1, CWC15, CWC22, CWC25, CWC27, DDX41, DDX42, DDX46, DHX16, DHX35, DHX38, DHX8, DNAJC8, EIF4A3, ELL2, ELL3, FAM32A, FAM50A, GPATCH1, GPKOW, GTF2A1, GTF2A2, GTF2B, GTF2E1, GTF2E2, HSPA8, ICE1, ICE2, INTS1, INTS10, INTS11, INTS12, INTS13, INTS14, INTS2, INTS3, INTS4, INTS5, INTS6, INTS7, INTS8, INTS9, ISY1, LENG1, MAGOH, MAGOHB, MFAP1, NABP1, NABP2, NKAP, NSRP1, PHF5A, PLRG1, PNN, PPIE, PPIG, PPIL1, PPIL2, PPIL3, PPIL4, PPP1R8, PPWD1, PRCC, PRKRIP1, PRPF18, PRPF19, PRPF38A, PUF60, RBM17, RBM22, RBM5, RBM8A, RBMX2, RNF113A, RNPS1, RPS27A, SAP18, SDE2, SF3A1, SF3A2, SF3A3, SF3B1, SF3B2, SF3B3, SF3B4, SF3B5, SF3B6, SLU7, SMNDC1, SNIP1, SNRPA1, SNRPB2, SNRPN, SNW1, STEEP1, SYF2, TAF1, TAF10, TAF11, TAF12, TAF13, TAF15, TAF1L, TAF2, TAF3, TAF4, TAF4B, TAF5, TAF6, TAF7, TAF9, TAF9B, TBP, TCERG1, U2SURP, UBA52, UBB, UBC, UBL5, UPF3B, WBP4, WDR70, XAB2, YJU2, ZC3H8, ZMAT2, ZNF830.
- POLR2D acts on [catalysis, shared input] CWF19L2, GCFC2, TFIP11.
- POLR2D acts on and is acted on by [activation, catalysis, same complex, shared input] ELL.
- POLR2D acts on and is acted on by [catalysis, same complex, same reaction, shared input] POLR2A, POLR2B, POLR2C, POLR2E, POLR2F, POLR2G, POLR2H, POLR2I, POLR2J, POLR2K, POLR2L.
- POLR2D acts on and is acted on by [catalysis, same complex, shared input] CCNH, CDK7, DHX15, ERCC2, ERCC3, GTF2F1, GTF2F2, GTF2H1, GTF2H2, GTF2H3, GTF2H4, GTF2H5, MNAT1, PQBP1, SNRPB, SNRPD1, SNRPD2, SNRPD3, SNRPE, SNRPF, SNRPG, WBP11.
- POLR2D acts on and is inhibited (-) by [activation, inhibition, same complex, same reaction, shared input] EGR2.
- POLR2D acts on and is inhibited (-) by [activation, inhibition] HOXB3.
- POLR2D is acted on by [activation, same complex, shared input] SUPT4H1, SUPT5H.
- POLR2D is acted on by [activation, same complex] PCF11.
- POLR2D is acted on by [activation] HOXA1, MYBL1, SSU72.
- POLR2D is acted on by [catalysis, same complex, same reaction, shared input] ASH2L, DPY30, KDM6A, KMT2C, KMT2D, NCOA6, PAGR1, PAXIP1, RBBP5, WDR5.
- POLR2D is acted on by [catalysis, same complex, shared input] CCNK, CCNT1, CCNT2, CDK9, CTDP1.
- POLR2D is acted on by [catalysis] LIG1, LIG3, METTL14, METTL3, WTAP, XRCC1.
- POLR2D is functionally linked, without direction, to [activation, inhibition, same complex, shared input] ESRP1, ESRP2, HNRNPA1, HNRNPF, HNRNPH1, HNRNPM, PTBP1, RBFOX2, TIA1, TIAL1.
- POLR2D is functionally linked, without direction, to [same complex, same reaction, shared input] EP300, H3C1, H3C15, HOXB1, MEIS1, NCOA3, PBX1, PKNOX1, RARA, RARG, RXRA.
- POLR2D is functionally linked, without direction, to [same complex, shared input] AFF4, AGO1, AGO2, ALYREF, CDC73, CDK12, CREBBP, CTCF, CTR9, CUL4A, CUL4B, DDB1, DDX23, DDX39B, DDX5, DHX9, EAF1, EAF2, EFTUD2, ELOA, ELOA2, ELOB, ELOC, ERCC1, ERCC4, ERCC5, ERCC6, ERCC8, ESR1, FUS, HNRNPA2B1, HNRNPA3, HNRNPC, HNRNPD, HNRNPH2, HNRNPK, HNRNPL, HNRNPR, HNRNPU, HTATSF1, IK, IWS1, LEO1, LSM2, LSM3, LSM4, LSM5, LSM6, LSM7, LSM8, LUC7L3, MAFB, MLLT1, MLLT3, MTREX, NCBP1, NCBP2, NELFA, NELFB, NELFCD, NELFE, PAF1, PAX6, PCBP1, PCBP2, PCNA, PDCD7, PHAX, POLD1, POLD2, POLD3, POLD4, POLK, POU2F1, POU2F2, PPIH, PRP4K, PRPF3, PRPF31, PRPF4, PRPF40A, PRPF6, PRPF8, RARB, RBM10, RBM25, RBM39, RBM42, RBM7, RBMX, RBX1, RFC1, RFC2, RFC3, RFC4, RFC5, RNGTT, RNMT, RNPC3, RPA1, RPA2, RPA3, RPAP2, RPRD1A, RPRD1B, RPRD2, RTF1, SART1, SF1, SKIC8, SMU1, SNAPC1, SNAPC2, SNAPC3, SNAPC4, SNAPC5, SNRNP200, SNRNP25, SNRNP27, SNRNP35, SNRNP40, SNRNP48, SNRNP70, SNRPA, SNRPC, SNU13, SP1, SRRM1, SRRM2, SRRT, SRSF1, SRSF10, SRSF11, SRSF12, SRSF2, SRSF3, SRSF4, SRSF5, SRSF6, SRSF7, SRSF8, SRSF9, SSRP1, SUGP1, SUPT16H, SUPT6H, TAF8, TCEA1, TRA2B, TXNL4A.
- POLR2D is functionally linked, without direction, to [same complex, shared input] U2AF1, U2AF1L4, U2AF2, USP39, USP7, UVSSA, XPA, YBX1, YY1, ZCRB1, ZMAT5, ZNF143, ZRSR2.
- POLR2D is functionally linked, without direction, to [same complex] CD2BP2, CLP1, CPSF1, CPSF2, CPSF3, CPSF4, CPSF6, CPSF7, CSTF1, CSTF2, CSTF2T, CSTF3, ELAVL1, ELAVL2, FIP1L1, HNRNPA0, HNRNPUL1, JUN, NUDT21, PABPN1, PAPOLA, SYMPK, WDR33.
- POLR2D is functionally linked, without direction, to [same reaction] CNOT6, CNOT9, PIAS2, ZNF335.
- POLR2D is functionally linked, without direction, to [shared input] AJUBA, COPS2, COPS3, COPS4, COPS5, COPS6, COPS7A, COPS7B, COPS8, EED, EZH2, GPS1, HDAC3, NCOR1, PCGF2, RBBP4, RBBP7, SUZ12.
- POLR2D is inhibited by (-) [inhibition, same complex, same reaction, shared input] H3-3A, H4C1.
- POLR2D is inhibited by (-) [inhibition] ACD, ATRX, DAXX, POT1, TERF1, TERF2, TERF2IP, TINF2.